Pathway figure: The Role of Iron in Prion Disease and Other Neurodegenerative Diseases
Paper: The Role of Iron in Prion Disease and Other Neurodegenerative Diseases. Neena Singh. PLoS Pathog. 2014 Sep;10(9):e1004335. PMC4169465, F1
Possible Homo sapiens genes, matched automatically to the figure's text: TF, CP, STEAP3

Caption: Plasma Tf-iron is taken up by the Tf/TfR pathway, and NTBI by the metal transporters DMT1, Zip8, or Zip14 on the apical plasma membrane of capillary endothelial cells and transported across the basolateral membrane to brain interstitial fluid and CSF by the coupled action of Fpn and the ferroxidase ceruloplasmin (Cp) secreted by astrocytes. Cp oxidizes Fe2+ to Fe3+ that binds CSF Tf or circulates as NTBI. Astrocytes lack TfR and utilize NTBI that requires reduction to Fe2+ by FR proteins dcytb, steap3, or PrPC before uptake by metal transporters. Microglia store iron released from phagocytosed cells and excess NTBI in the extracellular milieu in ferritin. Neurons take up Tf-iron by the Tf/TfR pathway, and NTBI through metal transporters as in astrocytes. Oligodendrocytes synthesize and utilize Tf-iron and also take up ferritin iron by the Tim-2 receptor. Internalized iron contributes to the cytosolic labile iron pool for metabolic purposes and excess is oxidized and stored in ferritin. Most cells express Fpn, and export excess Fe2+ through the coupled action of Fpn and Cp. Cp: ceruloplasmin; DMT1: divalent metal transporter 1; F: ferritin; Fpn: ferroportin; FR: ferrireductase; NTBI: non-transferrin bound iron; Tf: transferrin; TfR: transferrin receptor.
